Organism: Homo sapiens
Source: TRRUST v2
Content: regulatory links found by sentence-based text mining and checked by hand

Targets, direction not stated (2):
- MSMB (microseminoprotein beta): PMID 15937477
- PMP22 (peripheral myelin protein 22): PMID 15937477

Transcription factor: CNOT8 (CCR4-NOT transcription complex subunit 8)
